microRNA: mmu-miR-191-5p
Species: Mus musculus
Database: miRTarBase
Content: experimentally tested microRNA to target interactions; genes are those of the organism named

Repressed targets with strong evidence (2):
- Mxi1 (MAX interactor 1, dimerization protein): Luciferase reporter assay, qRT-PCR (site ACAAAGUUUUAAUUCCGUUC); PMID 21196494
- Riok3 (RIO kinase 3): Luciferase reporter assay, qRT-PCR (site AAGGCAGUGAAACAUUUCCGUUU ); PMID 21196494

Weak evidence from HITS-CLIP, PMID 25083871 (1):
- Gpr107 (G protein-coupled receptor 107)
